# ontunisertib
Type: synthetic organic

Targets:
transforming growth factor beta receptor 1 [TGFBR1] (inhibitor, inhibition; pIC50 7.0; human)
transforming growth factor beta receptor 1 [TGFBR1] (inhibitor, inhibition; pIC50 6.3-7.0; human)